Category: Osteoporosis, Senile
Organism: Homo sapiens
Source: DisGeNet, disease

Members (59):
- ACTG1, ADCY5, ANTXR2, ANXA2, ATIC, CA2, CALCR, CAP1, CCT2, COL1A1, COL1A2, CYP19A1, CYP24A1, ENO1, FGA, FGB, GAPDH, GORAB, GPC6, GPD2, GPX1, GSN, IDH2, IL6, IL6R, KL, LRP5, LTF, MGLL, OXCT1, P4HB, PARK7, PDLIM4, PGLS, PKM, PLEK, PNP, POMC, PRDX3, PSMA2, PSMA5, PTH, RAB7B, REN, RSU1, SOD2, TGFB1, TLN1, TNFRSF11B, TNFSF11
- TPI1, TPM4, TUBA1B, U2AF1, VCL, VDR, WDR1, WNT1, ZDHHC13